PIN1: innate immunity interactions
Curated in InnateDB. Organism: Homo sapiens.

- CDKN1B and CKS1B physically associate with PIN1 (physical association). anti tag coimmunoprecipitation, epithelial cell, embryonic kidney cell line, PMID 19584057
- E2F1 physically asssociates with PIN1 promoter (physical association). chromatin immunoprecipitation assay, epithelial cell, mammary epithelial cell line, PMID 12101225
- ELAVL1 physically associates with PIN1 (physical association). anti bait coimmunoprecipitation, eosinophilic myeloblast, peripheral blood, PMID 18188456
- EXOSC9 and PIN1 physically associate with HNRNPD (physical association). anti bait coimmunoprecipitation, eosinophilic myeloblast, peripheral blood, PMID 16273101
- GSK3B and PIN1 physically associate with CTNNB1 (physical association). coimmunoprecipitation, epithelial cell, cervical cancer cell line, PMID 11533658
- HNRNPD and ELAVL1 physically associate with PIN1 (physical association). coimmunoprecipitation, T cell, peripheral blood mononuclear cell, PMID 17082615
- PIN1 physically associates with CDC25C (physical association). pull down, epithelial cell, cervical cancer cell line, PMID 10037602
- PIN1 physically associates with CDC27 (physical association). pull down, epithelial cell, cervical cancer cell line, PMID 10037602
- PIN1 physically associates with CDKN1B (physical association). pull down, epithelial cell, embryonic kidney cell line, PMID 19584057
- PIN1 physically associates with CSNK2A1 (physical association). pull down, epithelial cell, osteosarcoma cell line, PMID 11940573
- PIN1 physically associates with CTNNB1 (physical association). pull down, epithelial cell, cervical cancer cell line, PMID 11533658
- PIN1 physically associates with DAB2 (physical association). pull down, epithelial cell, cervical cancer cell line, PMID 12881709
- PIN1 physically associates with GSK3B (physical association). coimmunoprecipitation, epithelial cell, brain cancer cell line, PMID 22184106
- PIN1 physically associates with HNRNPD (physical association). anti bait coimmunoprecipitation, eosinophilic myeloblast, peripheral blood, PMID 16273101
- PIN1 physically associates with HNRNPD (physical association). coimmunoprecipitation, T cell, peripheral blood mononuclear cell, PMID 17082615
- PIN1 physically associates with PLK1 (physical association). pull down, epithelial cell, cervical cancer cell line, PMID 10037602
- PIN1 physically associates with PRKCA (physical association). anti bait coimmunoprecipitation, eosinophilic myeloblast, peripheral blood, PMID 18188456
- PIN1 physically associates with TOP2A (physical association). pull down, epithelial cell, osteosarcoma cell line, PMID 11940573
- PIN1 physically associates with TP73 (physical association). coimmunoprecipitation, epithelial cell, osteosarcoma cell line, PMID 15175157
- PRKCA and PPP2R4 physically associate with PIN1 (physical association). anti bait coimmunoprecipitation, eosinophilic myeloblast, peripheral blood, PMID 18188456